2-(prostaglandin H2)-sn-glycero-3-phosphocholine (cpd37804) in ModelSEED biochemistry

formula C28H50NO10P, charge 0; SMILES CCCCC[C@H](O)/C=C/[C@@H]1[C@@H](C/C=C\CCCC(=O)O[C@H](CO)COP(=O)([O-])OCC[N+](C)(C)C)[C@@H]2C[C@H]1OO2; InChIKey QNEYMHCJQNZTAZ-BWEJQOJRSA-N

Synonyms: (2R)-3-hydroxy-2-{[(5Z)-7-{(1R,4S,5R,6R)-6-[(1E,3S)-3-hydroxyoct-1-en-1-yl]-2,3-dioxabicyclo[2.2.1]heptan-5-yl}hept-5-enoyl]oxy}propyl 2-(trimethylazaniumyl)ethyl phosphate; 2-[(9S,11R)-epidioxy-15(S)-hydroxy-(5Z,13E)-prostadienoyl]-sn-glycero-3-phosphocholine

ChEBI 138101

Formed in:
- 2 H+ + Donor-H2 + 2-(prostaglandin G2)-sn-glycero-3-phosphocholine <=> H2O + Sulfur-Acceptors + 2-(prostaglandin H2)-sn-glycero-3-phosphocholine (rxn53659)
Consumed in:
- 2-(prostaglandin H2)-sn-glycero-3-phosphocholine => 2-(prostaglandin E2)-sn-glycero-3-phosphocholine (rxn53660)